This overview highlights how curcumin modulates intrinsic and extrinsic apoptosis pathways in colorectal cancer cells (CRCs)
Revisiting Curcumin in Cancer Therapy: Recent Insights into Molecular Mechanisms, Nanoformulations, and Synergistic Combinations. Khadija Akter, et al. Curr Issues Mol Biol. 2025 Sep;47(9). PMC12468695, F4

This overview highlights how curcumin modulates intrinsic and extrinsic apoptosis pathways in colorectal cancer cells (CRCs). Curcumin induces apoptosis by activating (blue arrows) or inhibiting (red dashed lines) various molecular targets and signaling pathways. It downregulates antiapoptotic proteins of the Bcl-2 family and apoptosis inhibitors like Survivin and XIAP. Simultaneously, it promotes the production of ROS (ROS) and pro-apoptotic proteins, facilitating mitochondrial cytochrome c (C) release. Additionally, curcumin upregulates Fas and death receptor 5 (DR5), triggering the extrinsic apoptotic pathway. Curcumin also induces ferroptosis, reducing CRC proliferation [95,96,97]. The figure was prepared using Biorender

Possible Homo sapiens genes, matched automatically to the figure's text: FADD, BAX, BID, XIAP, FAS
